Organism: Homo sapiens

Regulation collected from pathway and interaction resources:
- SP1 (Transcription factor Sp1) induces transcription of [this gene product] [ExTRI, GEREDB, HOCOMOCO, TRRUST, DoRothEA confidence A; PMID 17283160, 18462069, 20506264]
- AR (Androgen receptor) regulates transcription of [this gene product] [HTRIdb; PMID 20610535]
- CEBPB (CCAAT/enhancer-binding protein beta) induces transcription of [this gene product] [ExTRI, GEREDB, TRRUST, DoRothEA confidence D; PMID 18462069]
- E2F4 (Transcription factor E2F4) regulates transcription of [this gene product] [HTRIdb; PMID 17531812]

Intercellular roles and location: intracellular, secreted

Target: PRSS50
Identifier: Q9UI38
Protein name: Probable threonine protease PRSS50